L-tryptophan degradation via kynurenine pathway in Sphingopyxis alaskensis (strain DSM 13593 / LMG 18877 / RB2256) (Sphingomonas alaskensis)

Class: Amino-acid degradation

Sub-pathway: L-kynurenine from L-tryptophan
Step 2 of 2: Kynurenine formamidase, gene kynB (Sala_1390), UniProt Q1GTB8, EC 3.5.1.9
  N-formyl-L-kynurenine + H2O = L-kynurenine + formate + H(+) [RHEA:13009]
  Cofactors: Zn(2+)
  Function: Catalyzes the hydrolysis of N-formyl-L-kynurenine to L-kynurenine, the second step in the kynurenine pathway of tryptophan degradation.
  Evidence for the pathway: by sequence model
